halowax 1051
Sus scrofa, Comparative Toxicogenomics Database, MeSH C571106

Halowax 1051 results in decreased activity of protein:
- CYP19A1, HSD17B1 (PMID 22001251)

Halowax 1051 results in decreased expression of protein:
- CYP19A1, HSD17B1 (PMID 22001251)

Halowax 1051 results in increased activity of protein:
- CYP19A1, HSD17B1 (PMID 22001251)

Halowax 1051 results in increased expression of protein:
- CYP19A1, HSD17B1 (PMID 22001251)

Halowax 1051 results in decreased secretion of protein:
- ADIPOQ (PMID 28284726)

Interactions in context:
- halowax 1051 inhibits the reaction [ADIPOQ protein results in increased expression of CYP19A1 protein] (PMID 28284726)
- halowax 1051 inhibits the reaction [ADIPOQ protein results in increased secretion of Estradiol] (PMID 28284726)
- halowax 1051 promotes the reaction [ADIPOQ protein results in increased secretion of Testosterone] (PMID 28284726)

Effects on cell and tissue processes:
- halowax 1051 results in increased positive regulation of testosterone secretion, in Ovarian Follicle, Cells, Cultured (PMID 28284726)
